Compound: Type II A antigen
KEGG compound C22471
Also called: GalNAc-alpha1->3(Fuc-alpha1->2)Gal-beta1->4GlcNAc-beta1->3Gal-beta1->4Glc-beta1->1'Cer

## Properties
  Formula: C59H102N3O32R

## Pathways
  Glycosphingolipid biosynthesis - lacto and neolacto series (map00601)
  Metabolic pathways (map01100)
  Malaria (map05144)

## Networks
  Blood group carbohydrate antigen biosynthesis (nt06035)

## Comment
  Same as: G00054

## Cross-references
  PubChem: 497619830
